Molecular testing for colorectal cancer: Clinical applications
Molecular testing for colorectal cancer: Clinical applications. Evgeny Imyanitov, et al. World J Gastrointest Oncol. 2021 Oct 15;13(10):1288-1301. PMC8529925, F1

Molecular cascades underlying colorectal cancer responsiveness and resistance to targeted therapy. Virtually all colorectal cancers (CRCs) are characterized by upregulation of mitogen-activated protein kinases (MAPK) signaling pathway. If MAPK cascade is activated by epidermal growth factor receptor (EGFR) receptor, the administration of anti-EGFR therapeutic antibodies results in the cessation of tumor growth. There are instances of EGFR-independent activation of MAPK pathway caused by mutations in the molecules located downstream to EGFR (KRAS, NRAS or BRAF) or by collateral signaling (e.g., HER2 overexpression); these CRCs are resistant to EGFR blockade, however they may be sensitive to appropriate targeted drugs. CRC: Colorectal cancer; EGFR: Epidermal growth factor receptor.

Text mining of the figure suggests these Homo sapiens genes: PTEN, EGFR, MTOR, EGF
